two-component response regulator (fleR, PA1099)

Organism: Pseudomonas aeruginosa PAO1
Location: Cytoplasmic
General function: regulation of transcription, DNA-templated, phosphorelay signal transduction system, positive regulation of cell adhesion, positive regulation of cilium-dependent cell motility, negative regulation of single-species biofilm formation
Specific function: DNA binding, ATP binding, sequence-specific DNA binding, phosphorelay response regulator activity, phosphorelay response regulator activity

Gene Ontology
Function: DNA binding; ATP binding; sequence-specific DNA binding; phosphorelay response regulator activity; phosphorelay response regulator activity
Process: regulation of transcription, DNA-templated; phosphorelay signal transduction system; positive regulation of cell adhesion; positive regulation of cilium-dependent cell motility; negative regulation of single-species biofilm formation